MNXR119664: nitrite reductase (NO-forming)

Reaction: nitrite (MNXM107) + a reduced cytochrome c551 (MNXM148015) + 2 H(+) (MNXM1) = nitric oxide (MNXM1107902) + an oxidized cytochrome c551 (MNXM148069) + H2O (WATER)
Mass and charge balanced.
Compounds:
- nitrite (MNXM107; chebi:16301), NO2, charge -1, SMILES O=N[O-]
- a reduced cytochrome c551 (MNXM148015; metacycM:Reduced-cytochromes-c551), C34H32FeN4O4S2*2, charge -2, SMILES [*]SC(C)C1=C(C)C2=CC3=C(C(C)S[*])C(C)=C4C=C5C(C)=C(CCC(=O)[O-])C6=[N+]5[Fe-2]5(N7C(=CC1=[N+]25)C(C)=C(CCC(=O)[O-])C7=C6)N43
- H(+) (MNXM1; mnx:PROTON), H, charge 1, SMILES [H+]
- nitric oxide (MNXM1107902; chebi:16480), NO, charge 0, SMILES [N]=O
- an oxidized cytochrome c551 (MNXM148069; metacycM:Oxidized-cytochromes-c551), C34H32FeN4O4S2*2, charge -1, SMILES [*]SC(C)C1=C(C)C2=CC3=C(C(C)S[*])C(C)=C4C=C5C(C)=C(CCC(=O)[O-])C6=[N+]5[Fe-]5(N7C(=CC1=[N+]25)C(C)=C(CCC(=O)[O-])C7=C6)N43
- H2O (WATER; mnx:WATER), H2O, charge 0, SMILES [H]O[H]
EC numbers: 1.7.2.1 (nitrite reductase (NO-forming))

The same reaction in each source database:
- MetaCyc RXN-15838: nitrite + a reduced cytochrome c551 + 2 H+ <=> H2O + nitric oxide + an oxidized cytochrome c551
